Reaction: H2O + Mono-(lactoyl)trypanothione <-> D-Lactate + Reduced trypanothione (SABIO-RK)

Trypanosoma brucei: hydroxyacylglutathione hydrolase (EC 3.1.2.6), glxII (Q6KF36). Source: Glyoxalase II of African trypanosomes is trypanothione-dependent (PMID 14976196).
  H2O + Mono-(lactoyl)trypanothione => Reduced trypanothione + D-Lactate; recombinant; pH 7.2, 25 °C; concentration(Mono-(lactoyl)trypanothione) 2e-05 to 0.00015 M, Vmax 0.00165 ± 0.0001333 katal g^-1, kcat/Km(Mono-(lactoyl)trypanothione) 5.8e+05 ± 8e+04 M^-1 s^-1, Km(Mono-(lactoyl)trypanothione) 0.000108 ± 7e-06 M